Olfr1130 (MGI:MGI:3030964)
GO-CAM causal activity model. Organism: Mus musculus.

Annotated activities:
- Or10ag60 acts causally upstream of or within sensory perception of smell [sequence alignment: PMID 14611657]
- Or10ag60 acts causally upstream of or within G protein-coupled receptor signaling pathway [sequence alignment: PMID 14611657]
- Or10ag60 has olfactory receptor activity [sequence alignment: PMID 14611657]
Other statements:
- Or10ag60 (located in membrane) [sequence alignment: PMID 14611657]